L-lyxonate dehydratase
KEGG ortholog K25260
Symbol: lxyD
EC: 4.2.1.176

[Reactions catalysed]
L-Lyxonate <=> 2-Dehydro-3-deoxy-L-arabinonate + H2O (R12761)

[Pathways]
Ascorbate and aldarate metabolism (map00053)
Metabolic pathways (map01100)

[Functional classification]
Enzymes > 4. Lyases > 4.2  Carbon-oxygen lyases > 4.2.1  Hydro-lyases > 4.2.1.176  L-lyxonate dehydratase

[Genes in model organisms]
Pseudomonas aeruginosa PAO1: PA2215

[Cross-references]
COG: COG4948

[References]
Ghasempur S et al. Discovery of a novel L-lyxonate degradation pathway in Pseudomonas aeruginosa PAO1. Biochemistry 53:3357-66 (2014) PMID:24831290
